A compound

Properties
* Formula: C13H19NO3
* Exact mass: 237.1365
* Mol weight: 237.29

Classification
* Phytochemical compounds > Alkaloids > Alkaloids derived from ornithine > Pyrrolizidine alkaloids

The compound described above: O-7-Angelylheliotridine
KEGG compound C10278
Also called: Rivularine

Cross-references
* CAS: 723-78-4
* PubChem: 12464
* ChEBI: 7666
* KNApSAcK: C00002079
* NIKKAJI: J99.731E
